Ciclopirox olamine (JAN/USP)
KEGG drug D01364
Also called: Loprox (TN)

## Properties
Formula: C12H17NO2. C2H7NO
Exact mass: 268.1787
Mol weight: 268.35

## Efficacy
Antifungal

## Diseases
Tinea pedis
Tinea cruris
Tinea corporis
Tinea (pityriasis) versicolor

## Classification
Anatomical Therapeutic Chemical (ATC) classification > D DERMATOLOGICALS > D01 ANTIFUNGALS FOR DERMATOLOGICAL USE > D01A ANTIFUNGALS FOR TOPICAL USE > D01AE Other antifungals for topical use > D01AE14 Ciclopirox
Anatomical Therapeutic Chemical (ATC) classification > G GENITO URINARY SYSTEM AND SEX HORMONES > G01 GYNECOLOGICAL ANTIINFECTIVES AND ANTISEPTICS > G01A ANTIINFECTIVES AND ANTISEPTICS, EXCL. COMBINATIONS WITH CORTICOSTEROIDS > G01AX Other antiinfectives and antiseptics > G01AX12 Ciclopirox
USP drug classification > Dermatological Agents > Topical Anti-infectives > Antifungals, Dermatological > Ciclopirox
Classification of Japanese OTC drugs > Agents for integumentary system > 58 Ringworm drugs
Risk category of Japanese OTC drugs > Second-class OTC drugs > Inorganic and organic chemicals > Ciclopirox olamine
Rx-to-OTC switch list in Japan [br08314.html]

## Comment
Pyridone derivative
ATC code: D01AE14 G01AX12
Chemical structure group: DG00374
Product (DG00374): D03488<US> D01364<US>

## Cross-references
CAS: 41621-49-2
PubChem: 7848427
ChEBI: 31398
LigandBox: D01364
J-GLOBAL: J321.864C
